Galactose metabolism (pathway)

ModelSEED model template for fungi. Each reaction is followed by the functional roles that bring it into a model.

UDP-galactose <=> UDP-D-galacto-1,4-furanose (rxn00358; conditional)
  requires: UDP-galactopyranose mutase (EC 5.4.99.9)
H2O + Galactosylglycerol <=> Glycerol + Galactose (rxn00819; conditional)
NAD + Galactose <=> NADH + H+ + D-Galactono-1,4-lactone (rxn00810; conditional)
  requires: galactose 1-dehydrogenase (EC 1.1.1.48)
H2O + D-Galactono-1,4-lactone <=> H+ + D-Galactonate (rxn02174; conditional)
D-Galactonate => H2O + 2-Dehydro-3-deoxy-D-galactonate (rxn02173; conditional)
  requires: Galactonate dehydratase (EC 4.2.1.6) OR galactonate dehydratase (EC 4.2.1.6)
ATP + 2-Dehydro-3-deoxy-D-galactonate <=> ADP + H+ + 2-Dehydro-3-deoxy-D-galactonate 6-phosphate (rxn02429; conditional)
  requires: 2-dehydro-3-deoxygalactonokinase (EC 2.7.1.58)
2-Dehydro-3-deoxy-D-galactonate 6-phosphate <=> Pyruvate + Glyceraldehyde3-phosphate (rxn00783; conditional)
  requires: 2-dehydro-3-deoxyphosphogalactonate aldolase (EC 4.1.2.21)
D-Tagatose 1,6-biphosphate <=> Glycerone-phosphate + Glyceraldehyde3-phosphate (rxn00787; conditional)
  requires: Tagatose 1,6-bisphosphate aldolase (EC 4.1.2.40)
H2O + Epimelibiose <=> Galactose + D-Mannose (rxn00977; conditional)
NADP + Galactose <=> NADPH + H+ + D-Galactono-1,5-lactone (rxn00812; conditional)
  requires: galactose 1-dehydrogenase (NADP+) (EC 1.1.1.120) OR galactose 1-dehydrogenase (EC 1.1.1.48)
NAD + Galactose <=> NADH + H+ + D-Galactono-1,5-lactone (rxn12185; conditional)
  requires: aldose 1-dehydrogenase (EC 1.1.1.121) OR galactose 1-dehydrogenase (EC 1.1.1.48)
H2O + Melibiitol <=> Galactose + Sorbitol (rxn02093; conditional)
NADP + Galactose <=> NADPH + H+ + D-Galactono-1,4-lactone (rxn00813; conditional)
  requires: galactose 1-dehydrogenase (NADP+) (EC 1.1.1.120) OR galactose 1-dehydrogenase (EC 1.1.1.48)
N-Acetyl-D-chondrosamine + Protein N-pros-phosphohistidine <=> N-Acetyl-D-galactosamine 6-phosphate + Protein histidine (rxn11878; conditional)
H2O + N-Acetyl-D-galactosamine 6-phosphate <=> Acetate + D-Galactosamine 6-phosphate (rxn03504; conditional)
H2O + D-Galactosamine 6-phosphate <=> NH3 + D-Tagatose 6-phosphate (rxn11877; conditional)
ATP + D-Tagatose 6-phosphate <=> ADP + H+ + D-Tagatose 1,6-biphosphate (rxn02314; conditional)
  requires: (Tagatose-6-phosphate kinase (EC 2.7.1.144) AND 1-phosphofructokinase (EC 2.7.1.56)) OR 6-phosphofructokinase (EC 2.7.1.11)
CTP + D-Tagatose 6-phosphate <=> H+ + CDP + D-Tagatose 1,6-biphosphate (rxn02315; conditional)
UTP + D-Tagatose 6-phosphate <=> UDP + H+ + D-Tagatose 1,6-biphosphate (rxn02316; conditional)
ITP + D-Tagatose 6-phosphate <=> H+ + IDP + D-Tagatose 1,6-biphosphate (rxn02317; conditional)
D-Chondrosamine + Protein N-pros-phosphohistidine <=> D-Galactosamine 6-phosphate + Protein histidine (rxn11879; conditional)
D-Glucose + UDP-galactose <=> UDP + H+ + LACT (rxn00356; conditional)
LACT + Protein N-pros-phosphohistidine <=> Lactose-6-phosphate + Protein histidine (rxn06677; conditional)
H2O + Lactose-6-phosphate => beta-D-Glucose + 6-Phospho-D-galactose (rxn02332; conditional)
  requires: 6-phospho-beta-galactosidase (EC 3.2.1.85)
6-Phospho-D-galactose <=> D-Tagatose 6-phosphate (rxn02318; conditional)
  requires: Galactose-6-phosphate isomerase, LacA subunit (EC 5.3.1.26) OR Galactose-6-phosphate isomerase, LacB subunit (EC 5.3.1.26)
ATP + D-Tagatose <=> ADP + H+ + D-Tagatose 6-phosphate (rxn02094; conditional)
NAD + Galactitol 1-phosphate <=> NADH + H+ + D-Tagatose 6-phosphate (rxn03856; conditional)
  requires: Galactitol-1-phosphate 5-dehydrogenase (EC 1.1.1.251) OR galactitol-1-phosphate 5-dehydrogenase (EC 1.1.1.251)
H2O + Sucrose => D-Glucose + D-Fructose (rxn00575; conditional)
  requires: Oligo-1,6-glucosidase (EC 3.2.1.10)
H2O + O2 + Galactose <=> H2O2 + H+ + D-Galactonate (rxn00814; conditional)
  requires: galactose oxidase (EC 1.1.3.9)
H2O + Melibiose <=> D-Glucose + Galactose (rxn00817; conditional)
  requires: Alpha-galactosidase (EC 3.2.1.22)
NADH + H+ + Galactose <=> NAD + Dulcose (rxn11551; conditional)
  requires: aldehyde reductase (EC 1.1.1.21)
NAD + Dulcose <=> NADH + H+ + D-Tagatose (rxn02095; conditional)
  requires: galactitol 2-dehydrogenase (EC 1.1.1.16)
H2O + Melitose => Sucrose + Galactose (rxn00818; conditional)
  requires: Alpha-galactosidase (EC 3.2.1.22)
Sucrose + Galactinol <=> L-Inositol + Melitose (rxn01738; conditional)
UDP-galactose + L-Inositol <=> UDP + H+ + Galactinol (rxn00888; conditional)
H2O + Galactinol <=> Galactose + L-Inositol (rxn00890; conditional)
NADPH + H+ + Galactose <=> NADP + Dulcose (rxn11552; conditional)
  requires: aldehyde reductase (EC 1.1.1.21)
Dulcose + Protein N-pros-phosphohistidine <=> Galactitol 1-phosphate + Protein histidine (rxn06934; conditional)
H2O + Melitose => D-Fructose + Melibiose (rxn01737; conditional)
  requires: Sucrose-6-phosphate hydrolase (EC 3.2.1.B3)
H2O + Manninotriose => Galactose + Melibiose (rxn03838; conditional)
  requires: Alpha-galactosidase (EC 3.2.1.22)
H2O + Stachyose => Galactose + Melitose (rxn02596; conditional)
  requires: Alpha-galactosidase (EC 3.2.1.22)
Melitose + Galactinol <=> L-Inositol + Stachyose (rxn02451; conditional)
H2O + Stachyose <=> D-Fructose + Manninotriose (rxn02597; conditional)